Organism: Pseudomonas aeruginosa PAO1
Location: Cytoplasmic
General function: DNA metabolic process, regulation of transcription, DNA-templated, RNA metabolic process
Specific function: DNA binding, sequence-specific DNA binding

Protein: DNA-binding protein Fis (fis, PA4853)